# ALDOA
Type: protein
Organism: Homo sapiens
Identifier: P04075
Protein name: Fructose-bisphosphate aldolase A

Curated causal relations that act on it:
HIF1A (Hypoxia-inducible factor 1-alpha) increases the expression of ALDOA by transcriptional regulation (indirect).
  Evidence (PMID 8955077; Homo sapiens): we characterize hypoxia response elements in the promoters of the ALDA, ENO1, and Ldha genes. Our data establish that functional hypoxia-response elements consist of a pair of contiguous transcription factor binding sites at least one of which contains the core sequence 5'-RCGTG-3' and is recognized by HIF-1. These results provide further evidence that the coordinate transcriptional activation of genes encoding glycolytic enzymes which occurs in hypoxic cells is mediated by HIF-1.

TRIM28 (Transcription intermediary factor 1-beta) represses the expression of ALDOA by transcriptional regulation (indirect).
  Evidence (PMID 17900823; Homo sapiens): We previously reported that ZNF224, a novel Krüppel-associated box-containing zinc-finger protein, represses aldolase A gene transcription by interacting with the KAP-1 co-repressor.

ZNF224 (Zinc finger protein 224) represses the expression of ALDOA by transcriptional regulation (indirect).
  Evidence (PMID 17900823; Homo sapiens): We previously reported that ZNF224, a novel Krüppel-associated box-containing zinc-finger protein, represses aldolase A gene transcription by interacting with the KAP-1 co-repressor.